GMP biosynthesis in Geobacter metallireducens (strain ATCC 53774 / DSM 7210 / GS-15)

Class: Purine metabolism

Sub-pathway: GMP from XMP (L-Gln route)
Step 1 of 1: GMP synthase [glutamine-hydrolyzing], gene guaA (Gmet_2292), UniProt Q39TA7, EC 6.3.5.2
  XMP + L-glutamine + ATP + H2O = GMP + L-glutamate + AMP + diphosphate + 2 H(+) [RHEA:11680]
  Function: Catalyzes the synthesis of GMP from XMP.
  Evidence for the pathway: by sequence model
